AHSP (Homo sapiens): relations recorded in Comparative Toxicogenomics Database
Gene-to-gene relations here were derived automatically, often by joining two papers through a shared chemical. They need not mean that one gene acts on the other.

AHSP is affected by Arsenic [PMID 25304211]; CGP 52608 [PMID 28238834]; FREE Fe; Iron; benzo[a]pyrene [PMID 27901495]; isotretinoin [PMID 20436886]; paracetamol [PMID 26690555, 30723492]; sodium arsenite [PMID 25879800].
AHSP is in a complex with HBA1; HBA2; RORA.